Dctn5 (MGI:MGI:1891689)
GO-CAM causal activity model. Organism: Mus musculus.

Annotated activities:
- Dctn5 acts causally upstream of or within ventricular septum development [PMID 25807483]
- Dctn5 acts causally upstream of or within aorta development [PMID 25807483]
- Dctn5 acts causally upstream of or within coronary vasculature development [PMID 25807483]
- Dctn5 has no recorded molecular function [GO_REF:0000015]
Other statements:
- Dctn5 (part of dynactin complex) [PMID 10525537]